Enzyme: Transferred to 1.3.99.2
EC 1.3.2.1
Class: Oxidoreductases > Acting on the CH-CH group of donors > With a cytochrome as acceptor

Comment:
* Transferred entry: butyryl-CoA dehydrogenase. Now EC 1.3.99.2, butyryl-CoA dehydrogenase

History:
* EC 1.3.2.1 created 1961, deleted 1964
